Left side:
- 1-O-hexadecyl-2-(5Z,8Z,11Z,14Z)-eicosatetraenoyl-sn-glycero-3-phosphocholine [1-O-hexadecyl-2-arachidonoyl-sn-glycero-3-phosphocholine]: CHEBI:55430; formula C44H82NO7P, charge 0; SMILES CCCCC/C=C\C/C=C\C/C=C\C/C=C\CCCC(=O)O[C@H](COCCCCCCCCCCCCCCCC)COP(=O)([O-])OCC[N+](C)(C)C
- H2O [water]: CHEBI:15377; formula H2O, charge 0; SMILES O
Right side:
- 1-O-hexadecyl-sn-glycero-3-phosphocholine [lysophosphatidylcholine O-16:0/0:0]: CHEBI:64496; formula C24H52NO6P, charge 0; SMILES CCCCCCCCCCCCCCCCOC[C@@H](O)COP(=O)([O-])OCC[N+](C)(C)C
- (5Z,8Z,11Z,14Z)-eicosatetraenoate [arachidonate]: CHEBI:32395; formula C20H31O2, charge -1; SMILES CCCCC/C=C\C/C=C\C/C=C\C/C=C\CCCC(=O)[O-]
- H(+) [hydron]: CHEBI:15378; formula H, charge 1; SMILES [H+]
Reaction SMILES (left to right): CCCCC/C=C\C/C=C\C/C=C\C/C=C\CCCC(=O)O[C@H](COCCCCCCCCCCCCCCCC)COP(=O)([O-])OCC[N+](C)(C)C.[H]O[H]>>CCCCCCCCCCCCCCCCOC[C@@H](O)COP(=O)([O-])OCC[N+](C)(C)C.CCCCC/C=C\C/C=C\C/C=C\C/C=C\CCCC(=O)[O-].[H+]
Status: approved, chemically balanced.

Enzymes curated in Swiss-Prot (15 proteins, 8 organisms):
- Cricetulus griseus (Chinese hamster) (Cricetulus barabensis griseus): PLA2G6, 85/88 kDa calcium-independent phospholipase A2 (A0A3L7I2I8; physiological direction left-to-right; experimental; PMID:9079687)
- Homo sapiens (Human): PLA2G6, 85/88 kDa calcium-independent phospholipase A2 (O60733; physiological direction left-to-right; by similarity); PLA2G4A, Cytosolic phospholipase A2 (P47712; physiological direction left-to-right; experimental; PMID:10358058, PMID:7794891); PLA2G4F, Cytosolic phospholipase A2 zeta (Q68DD2; physiological direction left-to-right; by similarity); PLA2G4C, Cytosolic phospholipase A2 gamma (Q9UP65; physiological direction left-to-right; experimental; PMID:10358058, PMID:9705332)
- Mus musculus (Mouse): Pla2g4a, Cytosolic phospholipase A2 (P47713; physiological direction left-to-right; by similarity); Pla2g6, 85/88 kDa calcium-independent phospholipase A2 (P97819; physiological direction left-to-right; by similarity); Pla2g4f, Cytosolic phospholipase A2 zeta (Q50L41; physiological direction left-to-right; experimental; PMID:17293613); Pla2g4c, Cytosolic phospholipase A2 gamma (Q64GA5; physiological direction left-to-right; by similarity)
- Bos taurus (Bovine): PLA2G4A, Cytosolic phospholipase A2 (A4IFJ5; physiological direction left-to-right; by similarity)
- Equus caballus (Horse): PLA2G4A, Cytosolic phospholipase A2 (O77793; physiological direction left-to-right; by similarity)
- Oryctolagus cuniculus (Rabbit): PLA2G4A, Cytosolic phospholipase A2 (Q9TT38; physiological direction left-to-right; by similarity)
- Pongo abelii (Sumatran orangutan) (Pongo pygmaeus abelii): PLA2G4A, Cytosolic phospholipase A2 (Q5R8A5; physiological direction left-to-right; by similarity)
- Rattus norvegicus (Rat): Pla2g4a, Cytosolic phospholipase A2 (P50393; physiological direction left-to-right; by similarity); Pla2g6, 85/88 kDa calcium-independent phospholipase A2 (P97570; physiological direction left-to-right; by similarity)

Literature: PMID:7794891, PMID:10358058, PMID:17293613

These participants make up RHEA:41067: 1-O-hexadecyl-2-(5Z,8Z,11Z,14Z)-eicosatetraenoyl-sn-glycero-3-phosphocholine + H2O = 1-O-hexadecyl-sn-glycero-3-phosphocholine + (5Z,8Z,11Z,14Z)-eicosatetraenoate + H(+)
Specific form of: a 1-O-alkyl-2-acyl-sn-glycero-3-phosphocholine + H2O = a 1-O-alkyl-sn-glycero-3-phosphocholine + a fatty acid + H(+) (RHEA:36231)
